Cartilage development enabled by tasp1 Drer
GO-CAM causal activity model. Organism: Danio rerio.
Gene products: tasp1

Activities:
1. activity of tasp1 [PMID 35512351]
   is causally upstream of or within brain development [PMID 35512351]
2. activity of tasp1 [PMID 35512351]
   is causally upstream of or within cartilage development [PMID 35512351]